MNXR195409: 1D-myo-Inositol 3-phosphate phosphohydrolase

Reaction: myo-inositol + phosphate = 1D-myo-inositol 3-phosphate + H2O
Mass and charge balanced.
Compounds:
- myo-inositol (MNXM1105941; chebi:17268), C6H12O6, charge 0, SMILES O[C@H]1[C@H](O)[C@@H](O)[C@H](O)[C@@H](O)[C@H]1O
- phosphate (MNXM9; chebi:43474), HO4P, charge -2, SMILES [H]OP(=O)([O-])[O-]
- 1D-myo-inositol 3-phosphate (MNXM1364686; chebi:58401), C6H11O9P, charge -2, SMILES O=P([O-])([O-])O[C@@H]1[C@@H](O)[C@H](O)[C@@H](O)[C@H](O)[C@@H]1O
- H2O (WATER; mnx:WATER), H2O, charge 0, SMILES [H]O[H]
EC numbers: 3.1.3.25 (inositol-phosphate phosphatase)

The same reaction in each source database:
- BiGG MI3PP (1D-myo-Inositol 3-phosphate phosphohydrolase): Myo-Inositol + Phosphate = H2O H2O + 1D-myo-Inositol 3-phosphate
- BiGG MI3PP_1 (Myo-inositol 3-phosphatase): H+ + Myo-Inositol + Phosphate = H2O H2O + 1D-myo-Inositol 3-phosphate
- BiGG MI3PP_2 (Myo-inositol 3-phosphatase): 2 H+ + Myo-Inositol + Phosphate = H2O H2O + 1D-myo-Inositol 3-phosphate
- BiGG MI3PP_h (1D-myo-Inositol 3-phosphate phosphohydrolase): Myo-Inositol + Phosphate = H2O H2O + 1D-myo-Inositol 3-phosphate
- BiGG MI3PP_m (1D-myo-Inositol 3-phosphate phosphohydrolase): Phosphate + Myo-Inositol = H2O H2O + 1D-myo-Inositol 3-phosphate
- KEGG R01187 (1D-myo-inositol 3-phosphate phosphohydrolase): 1D-myo-Inositol 3-phosphate + H2O <=> myo-Inositol + Orthophosphate
- MetaCyc MYO-INOSITOL-1OR-4-MONOPHOSPHATASE-RXN: 1D-myo-inositol 3-monophosphate + H2O => myo-inositol + phosphate
- Rhea 30739: 1D-myo-inositol 3-phosphate + H2O = myo-inositol + phosphate
- ModelSEED rxn00883 (1D-myo-Inositol 3-phosphate phosphohydrolase; 1D-myo-Inositol 3-phosphate phosphahydrolase; Inositol monophosphatase 1; Myo-inositol-1(or 4)-monophosphatase; Myo-inositol-1-phosphatase; R01187; myo-inositol 3-phosphatase): H2O + Inositol 3-phosphate = Phosphate + L-Inositol
- ModelSEED rxn28001 (Myo-inositol-1(or 4)-monophosphatase; 1D-myo-Inositol 3-phosphate phosphahydrolase; 1D-myo-Inositol 3-phosphate phosphohydrolase; Inositol monophosphatase 1; MYO-INOSITOL-1OR-4-MONOPHOSPHATASE-RXN.d; Myo-inositol-1-phosphatase; myo-inositol 3-phosphatase): H2O + Inositol 3-phosphate = Phosphate + L-Inositol
- VMH MI3PP: Water + 1D-myo-inositol 3-phosphate(2-) => hydrogenphosphate + myo-inositol
